Activation, AhR leads to dimerization, AHR/ARNT
Key event relationship 972, AOP-Wiki
Upstream event: Activation, AhR
Downstream event: dimerization, AHR/ARNT

Taxa (evidence): Mus musculus (high), Danio rerio (high), rainbow trout (high), Pagrus major (high), Acipenser fulvescens (high), Salmo salar (high), Acipenser transmontanus (high), Xenopus laevis (high), Ambystoma mexicanum (high), Microgadus tomcod (high), human (high), Gallus gallus (high), Phasianus colchicus (high), Coturnix japonica (high)
Life stages: All life stages (high)
Sex: Unspecific (high)

Part of:
- Aryl hydrocarbon receptor activation leading to early life stage mortality, via increased COX-2 (AOP 21)
- Aryl hydrocarbon receptor activation leading to early life stage mortality, via reduced VEGF (AOP 150)
- AhR activation leading to preeclampsia (AOP 151)
- Embryonic Activation of the AHR leading to Reproductive failure, via epigenetic down-regulation of GnRHR (AOP 310)
- Aryl hydrocarbon receptor activation leading to early life stage mortality via sox9 repression induced impeded craniofacial development (AOP 455)
- Aryl hydrocarbon receptor activation leading to early life stage mortality via sox9 repression induced cardiovascular toxicity (AOP 456)
- Aryl hydrocarbon Receptor (AHR) activation causes Premature Ovarian Insufficiency via Bax mediated apoptosis (AOP 563)

Description:
In its unliganded form, the AHR is part of a cytosolic complex containing heat shock protein 90 (HSP90), the HSP90 co-chaperone p23 and AHR-interacting protein (AIP) (Fujii-Kuriyama et al. 2010). Upon ligand binding, the aryl hydrocarbon receptor (AHR) migrates to the nucleus where it dissociates from the cytosolic complex and forms a heterodimer with AHR nuclear translocator (ARNT) (Mimura and Fujii-Kuriyama 2003).
AhRs can heterodimerize with ARNT1 and ARNT2 isoforms in order to activate reporter constructs in transfected cells and recognize response elements in gel shift assays in all investigated vertebrates, including birds, fishes, and reptiles (Abnet et al 1999; Andreasen et al 2002a; 2002b; Bak et al 2013; Doering et al 2014; Doering et al 2015; Farmahin et al 2012; 2013; Hansson & Hahn 2008; Karchner et al 1999; 2006; Lavine et al 2005; Shoots et al 2015; Tanguay et al 1999; 2000; Wirgin et al 2011).

Biological plausibility:
The mechanism of AHR-mediated transcriptional regulation is well understood (Fujii-Kuriyama and Kawajiri 2010).
Numerous PAS proteins are known to interact with each other in response to environmental and developmental cues through dimerization at their PAS domains (Pohjanvirta 2012).

Empirical evidence:
ARNT is a necessary dimerization partner for the transcriptional activation of AHR regulated genes (Hoffman et al. 1991; Poland et al. 1976). The AHR/ARNT complex was confirmed following in vitro exposure to halogenated aromatic hydrocarbons using an electrophoretic mobility shift assay; a dose-dependent supershift in DNA-binding was observed using specific antibodies in chicken and human cell lines (Heid et al. 2001).
- Unliganded AhR exists as a cytosolic 9S form, while in the presence of a ligand the AhR exists as a nuclear 6S form. ARNT exists as a nuclear 6S form (Okey 2007).
- The 6S form of AhR is approximately 210 kDa. Ligated AhR is approximately 100 kDa and ARNT is approximately 110 kDa (Elferink et al 1990; Swanson et al 1993).
- Dimerization of AhRs with ARNTs has been demonstrated in all invertebrate and vertebrate species so far investigated (Butler et al 2001; Emmons et al 1999; Hahn et al 2002; Powell-Coffman et al 1998).
- Heterodimers are not formed on response elements in gel shift assays in the absence of AhR and/or ARNT (Tanguay et al 2000).

Uncertainties and inconsistencies:
- There are uncertainties in the precise physiological and toxicological roles of different AhR clades (AhR1, AhR2, AhR3) and isoforms (α, β, δ, γ).
- There are uncertainties in the precise physiological and toxicological roles of different ARNT clades (ARNT1, ARNT2, ARNT3) and isoforms (a, b, c).
- Nothing is known about differences in binding affinity of AhR for ARNT and of the AhR/ARNT heterodimer for DNA among species and taxa.
- There is uncertainty in whether anthropogenic contaminants that act as ligands of the AhR and lead to dimerization of AhR with ARNT in vertebrates also act as ligands in invertebrates.

Quantitative understanding:
- Strong quantitative relationships are known for exposure to ligands and interaction with DREs on the DNA by use of transfected COS-7 cells and gel shift assays (Abnet et al 1999; Andreasen et al 2002a; 2002b; Bak et al 2013; Doering et al 2014; Doering et al 2015; Farmahin et al 2012; 2013; Hansson & Hahn 2008; Karchner et al 1999; 2006; Lavine et al 2005; Manning et al 2012; Oka et al 2016; Shoots et al 2015; Tanguay et al 1999; 2000; Wirgin et al 2011).
- Specifically, greater concentrations of ligands or greater potency ligands cause greater interaction with DREs on the DNA.
- Numerous ligands of the AhR are rapidly metabolized and only cause transient activation of the AhR. These ligands do not result in sustained interaction with DREs and do not cause downstream effects (Farmhin et al 2016).
- However, no studies specifically investigate AHR/ARNT dimerization quantitatively despite considerable indirect quantitative information.
- Because ARNT is a necessary dimerization partner for the transcriptional activation of AHR, it can be assumed that AHR interaction with DREs correlates with AHR/ARNT dimerization, which provides some insight into the quantitative understanding of this key event relationship. However, it is not clear as to whether AHR interaction with DREs is directly proportional to AHR/ARNT dimerization. Therefore, the quantitative understanding of this link is based solely on indirect evidence.

Taxonomic applicability:
- The aryl hydrocarbon receptor (AhR) and aryl hydrocarbon receptor nuclear translocator (ARNT) are highly conserved and ancient proteins with homologs having been identified in most major animal groups, apart from the most ancient lineages, such as sponges (Porifera) (Hahn et al 2002).
- In vitro dimerization of AhRs and ARNTs have been demonstrated in mammals, birds, reptiles, amphibians, teleost and non-teleost fishes, and some invertebrates (Butler et al 2001; Emmons et al 1999; Hahn et al 2002; Powell-Coffman et al 1998).

References:
1. Fujii-Kuriyama, Y., and Kawajiri, K. (2010). Molecular mechanisms of the physiological functions of the aryl hydrocarbon (dioxin) receptor, a multifunctional regulator that senses and responds to environmental stimuli. Proc. Jpn. Acad. Ser. B Phys. Biol. Sci. 86(1), 40-53.
2. Giesy, J. P., Kannan, K., Blankenship, A. L., Jones, P. D., and Newsted, J. L. (2006). Toxicology of PCBs and related compounds. In Endocrine Disruption Biological Bases for Health Effects in Wildlife and Humans (D.O.Norris and J.A.Carr, Eds.), pp. 245-331. Oxford University Press, New York.
3. Heid, S. E., Walker, M. K., and Swanson, H. I. (2001). Correlation of cardiotoxicity mediated by halogenated aromatic hydrocarbons to aryl hydrocarbon receptor activation. Toxicol. Sci 61(1), 187-196.
4. Hoffman, E. C., Reyes, H., Chu, F. F., Sander, F., Conley, L. H., Brooks, B. A., and Hankinson, O. (1991). Cloning of a factor required for activity of the Ah (dioxin) receptor. Science 252(5008), 954-958.
5. Mimura, J., and Fujii-Kuriyama, Y. (2003). Functional role of AhR in the expression of toxic effects by TCDD. Biochimica et Biophysica Acta - General Subjects 1619(3), 263-268.
6. Poland, A., Glover, E., and Kende, A. S. (1976). Stereospecific, high affinity binding of 2,3,7,8-tetrachlorodibenzo-p-dioxin by hepatic cytosol. Evidence that the binding species is receptor for induction of aryl hydrocarbon hydroxylase. J. Biol. Chem. 251(16), 4936-4946.
7. Safe, S. (1994). Polychlorinated biphenyls (PCBs): Environmental impact, biochemical and toxic responses, and implications for risk assessment. Critical Reviews in Toxicology 24(2), 87-149.
Andreasen, E.A.; Tanguay, R.L.; Peterson, R.E.; Heideman, W. 2002. Identification of a critical amino acid in the aryl hydrocarbon receptor. J. Biol. Chem. 277 (15), 13210-13218.
Bak, S.M.; Lida, M.; Hirano, M.; Iwata, H.; Kim, E.Y. 2013. Potencies of red seabream AHR1- and AHR2-mediated transactivation by dioxins: implications of both AHRs in dioxin toxicity. Environ. Sci. Technol. 47 (6), 2877-2885.
Butler, R.A.; Kelley, M.L.; Powell, W.H.; Hahn, M.E.; Van Beneden, R.J. (2001). An aryl hydrocarbon receptor (AHR) homologue from the soft-shelled clam, Mya arenaria: evidence that invertebrate AHR homologues lack 2,3,7,8-tetrachlorodibenzo-p-dioxin and beta-naphthoflavone binding. Gene. 278, 223-234.
Doering, J.A.; Farmahin, R.; Wiseman, S.; Beitel, S.C.; Kennedy, S.W.; Giesy, J.P.; Hecker, M. 2015. Differences in activation of aryl hydrocarbon receptors of white sturgeon relative to lake sturgeon are predicted by identities of key amino acids in the ligand binding domain. Enviro. Sci. Technol. 49, 4681-4689.
Doering, J.A.; Farmahin, R.; Wiseman, S.; Kennedy, S.; Giesy J.P.; Hecker, M. 2014. Functionality of aryl hydrocarbon receptors (AhR1 and AhR2) of white sturgeon (Acipenser transmontanus) and implications for the risk assessment of dioxin-like compounds. Enviro. Sci. Technol. 48, 8219-8226.
Elfrink, C.; Gasiewicz, T.; Whitlock, J. (1990). Protein-DNA interactions at a dioxin-responsive enhancer. Evidence that the transformed Ah receptor is heteromeric. J. Biol. Chem. 265, 20708-20712.
Emmons, R.B.; Duncan, D.; Estes, P.A.; Kiefel, P.; Mosher, J.T.; Sonnenfeld, M.; Ward, M.P.; Duncan, I.; Crews, S.T. (1999). The spineless-aristapedia and tango bHLH-PAS proteins interact and control antennal and tarsal development in Drosophilia. Dev. 126, 3937-3945.
Farmahin, R.; Manning, G.E.; Crump, D.; Wu, D.; Mundy, L.J.; Jones, S.P.; Hahn, M.E.; Karchner, S.I.; Giesy, J.P.; Bursian, S.J.; Zwiernik, M.J.; Fredricks, T.B.; Kennedy, S.W. 2013. Amino acid sequence of the ligand-binding domain of the aryl hydrocarbon receptor 1 predicts sensitivity of wild birds to effects of dioxin-like compounds. Toxicol. Sci. 131 (1), 139-152.
Farmahin, R.; Wu, D.; Crump, D.; Herve, J.C.; Jones, S.P.; Hahn, M.E.; Karchner, S.I.; Giesy, J.P.; Bursian, S.J.; Zwiernik, M.J.; Kennedy, S.W. 2012. Sequence and in vitro function of chicken, ring-necked pheasant, and Japanese quail AHR1 predict in vivo sensitivity to dioxins. Enviro. Sci. Toxicol. 46 (5), 2967-2975.
Farmahin, R.; Crump, D.; O’Brien, J.M.; Jones, S.P.; Kennedy, S.W. (2016). Time-dependent transcriptomic and biochemical responses of 6-formylindolo[3,2-b]carbazole (FICZ) and 2,3,7,8-tetrachlorodibenzo-p-dioxin (TCDD) are explained by AHR activation time. Biochem. Pharmacol. 115 (1), 134-143.
Hahn, M.E. 2002. Aryl hydrocarbon receptors: diversity and evolution. Chemico-Biol. Interact. 141, 131-160.
Hansson, M.C.; Hahn, M.E. 2008. Functional properties of the four Atlantic salmon (Salmo salar) aryl hydrocarbon receptor type 2 (AHR2) isoforms. Aquat. Toxicol. 86, 121-130.
Karchner, S.I.; Franks, D.G.; Kennedy, S.W.; Hahn, M.E. 2006. The molecular basis for differential dioxin sensitivity in birds: Role of the aryl hydrocarbon receptor. Proc. Natl. Acad. Sci. USA. 103, 6252-6257.
Karchner, S.I.; Powell, W.H.; Hahn, M.E. 1999. Identification and functional characterization of two highly divergent aryl hydrocarbon receptors (AHR1 and AHR2) in the Teleost Fundulus heteroclitus. Evidence for a novel subfamily of ligand-binding basic helix loop helix-Per-ARNT-Sim (bHLH-PAS) factors. J. Biol. Chem. 274, 33814-33824.
Lavine, J.A.; Rowatt, A.J.; Klimova, T.; Whitington, A.J.; Dengler, E.; Beck, C.; Powell, W.H. 2005. Aryl hydrocarbon receptors in the frog Xenopus laevis: two AhR1 paralogs exhibit low affinity for 2,3,7,8-tetrachlorodibenzo-p-dioxin (TCDD). Toxicol. Sci. 88 (1), 60-72.
Manning G.E.; Farmahin, R.; Crump, D.; Jones, S.P.; Klein, J.; Konstantinov, A.; Potter, D.; Kennedy, S.W. 2012. A luciferase reporter gene assay and aryl hydrocarbon receptor 1 genotype predict the LD50 of polychlorinated biphenyls in avian species. Toxicol. Appl. Pharm. 263, 390-401.
Ohi, H.; Fujita, Y.; Miyao, M.; Saguchi, K.; Murayama, N.; Higuchi, S. 2003. Molecular cloning and expression analysis of the aryl hydrocarbon receptor of Xenopus laevis. Biochem. Biophysic. Res. Comm. 307 (3), 595-599.
Powell-Coffman, J.A.; Bradfield, C.A.; Wood, W.B. (1998). Caenorhabditis elgans orthologs of the aryl hydrocarbon receptor and its dimerization partner the aryl hydrocarbon receptor nuclear translocator. Proceedings of the National Academy of Sciences of the United States of America. 95, 2844-2449.
Shoots, J.; Fraccalvieri, D.; Franks, D.G.; Denison, M.S.; Hahn, M.E.; Bonati, L.; Powell, W.H. 2015. An aryl hydrocarbon receptor from the salamander Ambystoma mexicanum exhibits low sensitivity to 2,3,7,8-tetrachlorodibenzo-p-dioxin. Enviro. Sci. Technol. 49, 6993-7001.
Swanson, H.; Tullis, K.; Denison, M. (1993). Binding of transformed Ah receptor complex to a dioxin responsive transcriptional enhancer: evidence for two distinct heterodimeric DNA-binding forms. Biochem. 32, 12841-12849.
Tanguay, R.L.; Abnet, C.C.; Heideman, W. Peterson, R.E. (1999). Cloning and characterization of the zebrafish (Danio rerio) aryl hydrocarbon receptor1. Biochimica et Biophysica Act 1444, 35-48.
Tanguay, R.L.; Andreasen, E.; Heideman, W.; Peterson, R.E. (2000). Identification and expression of alternatively spliced aryl hydrocarbon nuclear translocator 2 (ARNT2) cDNAs from zebrafish with distinct functions. BBA. 1494 (1-2), 117-128.
Okey, A. (2007). An aryl hydrocarbon receptor odyssey to the shores of toxicology: the deichmann Lecture, International Congress of Toxicology-XI. Toxicol. Sci. 98, 5-38.
Wirgin, I.; Roy, N.K.; Loftus, M.; Chambers, R.C.; Franks, D.G.; Hahn, M.E. 2011. Mechanistic basis of resistance to PCBs in Atlantic tomcod from the Hudson River. Science. 331, 1322-1324.